HAL: innate immunity interactions
Curated in InnateDB. Organism: Homo sapiens.

HAL interacts with HNF4A (physical association; HAL dna). chromatin immunoprecipitation assays, hepatocyte, liver, PMID 14988562
ZRSR2 interacts with HAL (physical association). anti tag coimmunoprecipitation, epithelial cell, embryonic kidney cell line, PMID 26186194
ZSCAN20 interacts with HAL (physical association). anti tag coimmunoprecipitation, epithelial cell, embryonic kidney cell line, PMID 26186194